# GBAF (SWI/SNF) ATP-dependent chromatin remodeling complex, ACTL6A-BICRAL-SMARCA4 variant
Organism: Mus musculus
Complex Portal accession: CPX-4222
Also called: GBAF complex; non-canonical SWI/SNF complex; non-canonical BAF complex; mammalian SWI/SNF complex; GBAF ATP-dependent chromatin remodeling complex; SWI/SNF ATP-dependent chromatin remodelling complex; GBAF chromatin remodeling complex; SWI/SNF complex; SWItch/Sucrose Non-Fermentable complex; BAF complex; BRG1-associated factors complex; mSWI/SNF complex; GLTSCR1L-containing chromatin remodeling complex; ncBAF complex; non-canonical BRD9-containing BAF chromatin remodeling complex

An ATP-dependent chromatin remodeling complex that is predominately recruited to Ctcf (Q61164), Klf4 (Q60793) and Sp5-dependent targets sites, promoters and enhancers, depending on cell type. Targeted to chromatin, especially to H3K27ac, H3K4me1 and H3K4me3 markers, via by the bromo domain of its BRD9 subunit. Recruitment may be aided by Brd4 (Q9ESU6), especially in embryonic stem cells (ESC). Acts predominantly as a transcriptional activator that regulates tissue development, cell differentiation and cell proliferation and maintains naive pluripotency in ESC.

Properties: The SWI/SNF complexes have been reported as consisting of 8 to 14 subunits. It is likely that the two ATPases, Smarca4/Brg1 and Smarca2/Brm, do not co-occur in the same complex. It is unclear if the 3 Bcl7 protein occur in the same complex or form further variants. May contain 2 instances of subunit Smarcc1. Closely related to Bicra (Gltscr1) variant (CPX-4221). Distinguished from the canonical SWI/SNF complexes by the inclusion of Bcl7a/b/c, Bicra, Brd9 and Ss18 and lack of canonical core subunits Arid1a/b (A2BH40/E9Q4N7), Dpf2 (Q61103), Smarcb1 (Q9Z0H3), or Smarce1 (O54941).

Gene Ontology: GBAF complex (GO:0140288); chromatin remodeling (GO:0006338); ATPase activity (GO:0016887); chromatin (GO:0000785); ATP binding (GO:0005524); negative regulation of cell differentiation (GO:0045596); regulation of transcription from RNA polymerase II promoter (GO:0006357); positive regulation of stem cell population maintenance (GO:1902459); positive regulation of cell population proliferation (GO:0008284); ATPase-dependent chromatin remodeler activity (GO:0140658)

Components:
Bcl7c (B-cell CLL/lymphoma 7 protein family member C, UniProt O08664)
Actb (Actin, cytoplasmic 1, UniProt P60710)
Smarcc1 (SWI/SNF complex subunit SMARCC1, UniProt P97496)
Smarca4 (SWI/SNF-related matrix-associated actin-dependent regulator of chromatin subfamily A member 4, UniProt Q3TKT4)
Brd9 (Bromodomain-containing protein 9, UniProt Q3UQU0)
Smarcd1 (SWI/SNF-related matrix-associated actin-dependent regulator of chromatin subfamily D member 1, UniProt Q61466)
Ss18 (Protein SSXT, UniProt Q62280)
Bicral (BRD4-interacting chromatin-remodeling complex-associated protein-like, UniProt Q8CHH5)
Bcl7b (B-cell CLL/lymphoma 7 protein family member B, UniProt Q921K9)
Bcl7a (B-cell CLL/lymphoma 7 protein family member A, UniProt Q9CXE2)
Actl6a (Actin-like protein 6A, UniProt Q9Z2N8)

EC: 3.6.4
Evidence: biological system reconstruction evidence based on inference from background scientific knowledge used in manual assertion (ECO:0005547)
References: PMID 11790558, PMID 23644491, PMID 9843504, PMID 28408647, PMID 30397315, PMID 12620226, PMID 29374058, PMID 30510198, PMID PPR59167